GCNA (Homo sapiens): relations recorded in Comparative Toxicogenomics Database
Pathway Commons computed the links between genes from records about chemicals. Many just mean that two genes share a chemical or a treatment in the cited papers.

GCNA has its expression controlled by NOG [PMID 27188386].
GCNA is affected by (-)-demecolcine [PMID 23649840]; 2-palmitoylglycerol [PMID 37199045]; 8-Br-cAMP [PMID 22079614]; Copper [PMID 24690739]; Zinc deficiency [PMID 18593933]; acrylamide [PMID 32763439]; aristolochic acid A [PMID 33212167]; benzo[a]pyrene [PMID 20106945, 22316170]; bisphenol A [PMID 36232920]; butanal [PMID 26079696]; copper(II) oxide [PMID 22077320]; copper(II) sulfate [PMID 19549813]; crotonaldehyde [PMID 20471460]; cyclosporin A [PMID 20106945, 27989131]; disulfiram [PMID 24690739]; dorsomorphin [PMID 27188386]; formaldehyde [PMID 23649840]; hexachlorocyclohexane [PMID 24356939]; mercury dibromide [PMID 26272509, 27188386]; methylisothiazolinone [PMID 31629900]; methylmercury chloride [PMID 23179753, 27188386, 28001369]; mycophenolic acid [PMID 24356939]; naphthoquinone [PMID 23811387]; ochratoxin A [PMID 24356939]; quercetin [PMID 21632981].
GCNA is affected by thapsigargin [PMID 29453283]; thimerosal [PMID 27188386]; torcetrapib [PMID 23228038]; urethane [PMID 28818685]; valproic acid [PMID 28001369, 29154799].